Dialkyl-phosphates (cpd26962) in ModelSEED biochemistry

formula O4PR2, charge -1; SMILES *OP(=O)([O-])O*

Synonyms: a dialkyl phosphate

MetaCyc Dialkyl-phosphates

Formed in:
- H2O + Aryl-Dialkyl-Phosphate <=> Aryl-Alcohol + Dialkyl-phosphates (rxn19200, EC 3.1.8.1)
- H2O + Aryl-Dialkyl-Phosphate <=> H+ + Dialkyl-phosphates + Phenols (rxn43502, EC 3.1.8.1)